NSUN2 (NOP2/Sun RNA methyltransferase 2)
Homo sapiens, PhosphoSitePlus regulatory sites

Protein type: EC 2.1.1.203; METHYLTRANSFERASE; Methyltransferase; Nucleolus; RNA-binding
UniProt: Q08J23

Modified sites with a known effect (3):
- S139 phosphorylation: SRKILRKsPHLEKFH | function: molecular association, regulation; intracellular localization; enzymatic activity, inhibited | protein binding: NPM1 (disrupted); NCL (induced) | note: S139E mutant associates with nucleolin (but not with NPM1); tRNA modifying activities are suppressed by phosphorylation;  ; reduced in nocodazole-treated cells;  S139A mutant (but not S139E mutant) associates with NPM1 (but not with nucleolin) in mitotic cells;  dephosphorylated forms of both methyltransferases is able to suppress 5-FU sensitivity;  phosphorylation of NSUN2 S139 induces dissociation of NPM1 from the NSUN2/nucleolin complex | PMID 17215513; 25233213
- K577 ubiquitylation: VLLNNSEkMKVINTG | function: protein stabilization; molecular association, regulation; ubiquitination | protein binding: EPAG (induced) | note: EPAG inhibited the ubiquitin-proteasome-mediated degradation of NSUN2 | PMID 37037818
- K579 ubiquitylation: LNNSEKMkVINTGIK | function: protein stabilization; molecular association, regulation; ubiquitination | protein binding: EPAG (induced) | note: EPAG inhibited the ubiquitin-proteasome-mediated degradation of NSUN2 | PMID 37037818
